A KEGG ortholog group

This ortholog is myxothiazol biosynthesis polyketide synthase MtaB.
KEGG ortholog K28573
Symbol: mtaB
